Reaction: 3alpha,20alpha-dihydroxy-5beta-pregnane + NADP(+) = H(+) + 20alpha-hydroxy-5beta-pregnan-3-one + NADPH
Mass and charge balanced.
Compounds:
- 3alpha,20alpha-dihydroxy-5beta-pregnane (MNXM1364379; chebi:8387), C21H36O2, charge 0, SMILES C[C@H](O)[C@H]1CC[C@H]2[C@@H]3CC[C@@H]4C[C@H](O)CC[C@]4(C)[C@H]3CC[C@]12C
- NADP(+) (MNXM5; chebi:58349), C21H25N7O17P3, charge -3, SMILES NC(=O)C1=CC=C[N+]([C@@H]2O[C@H](COP(=O)([O-])OP(=O)([O-])OC[C@H]3O[C@@H](N4C=NC5=C4N=CN=C5N)[C@H](OP(=O)([O-])[O-])[C@@H]3O)[C@@H](O)[C@H]2O)=C1
- H(+) (MNXM1; mnx:PROTON), H, charge 1, SMILES [H+]
- 20alpha-hydroxy-5beta-pregnan-3-one (MNXM728915; chebi:78666), C21H34O2, charge 0, SMILES C[C@H](O)[C@H]1CC[C@H]2[C@@H]3CC[C@@H]4CC(=O)CC[C@]4(C)[C@H]3CC[C@]12C
- NADPH (MNXM738702; chebi:57783), C21H26N7O17P3, charge -4, SMILES NC(=O)C1=CN([C@@H]2O[C@H](COP(=O)([O-])OP(=O)([O-])OC[C@H]3O[C@@H](N4C=NC5=C4N=CN=C5N)[C@H](OP(=O)([O-])[O-])[C@@H]3O)[C@@H](O)[C@H]2O)C=CC1

The same reaction in each source database:
- SABIO-RK: H+ + NADPH + 20alpha-Hydroxy-5beta-pregnan-3-one = NADP+ + Pregnanediol

Names: 3(or 17)alpha-hydroxysteroid dehydrogenase; 3alpha-hydroxysteroid dehydrogenase (Re-specific); 3alpha-hydroxysteroid 3-dehydrogenase; 3alpha-hydroxysteroid 3-dehydrogenase (Si-specific); trans-1,2-dihydrobenzene-1,2-diol dehydrogenase
EC numbers: 1.1.1.209 (3(or 17)alpha-hydroxysteroid dehydrogenase); 1.1.1.213 (3alpha-hydroxysteroid dehydrogenase (Re-specific)); 1.1.1.357 (3alpha-hydroxysteroid 3-dehydrogenase); 1.1.1.50 (3alpha-hydroxysteroid 3-dehydrogenase (Si-specific)); 1.3.1.20 (trans-1,2-dihydrobenzene-1,2-diol dehydrogenase)
Source identifiers: SABIO-RK 11031
MetaNetX MNXR130227
